Dol-P-Man:Man(5)GlcNAc(2)-PP-Dol alpha-1,3-mannosyltransferase (ALG3, UniProt P38179)

Organism: Saccharomyces cerevisiae S288C
EC: 2.4.1.258

Reactions catalysed:
(Mannosyl)5-(N-acetylglucosaminyl)2-diphosphodolichol + dolichyl β-D-mannosyl phosphate 	 => Dolichol phosphate + Hydrogen Ion + (Mannosyl)6-(N-acetylglucosaminyl)2-diphosphodolichol

Function:
Adds the first Dol-P-Man derived mannose in an alpha-1,3 linkage to Man(5)GlcNAc(2)-PP-Dol. Sensitive to H.mrakii HM-1 killer toxin.